Pathway: UDP-N-acetyl-alpha-D-glucosamine biosynthesis
Organism: Mycolicibacterium smegmatis (strain ATCC 700084 / mc(2)155) (Mycobacterium smegmatis)

Class: Nucleotide-sugar biosynthesis

Sub-pathway: N-acetyl-alpha-D-glucosamine 1-phosphate from alpha-D-glucosamine 6-phosphate (route II)
Step 2 of 2: Bifunctional protein GlmU, gene glmU (MSMEG_5426), UniProt A0R3C7, EC 2.7.7.23, 2.3.1.157
  alpha-D-glucosamine 1-phosphate + acetyl-CoA = N-acetyl-alpha-D-glucosamine 1-phosphate + CoA + H(+) [RHEA:13725]
  N-acetyl-alpha-D-glucosamine 1-phosphate + UTP + H(+) = UDP-N-acetyl-alpha-D-glucosamine + diphosphate [RHEA:13509]
  Cofactors: Mg(2+)
  Location: Cytoplasm
  Function: Catalyzes the last two sequential reactions in the de novo biosynthetic pathway for UDP-N-acetylglucosamine (UDP-GlcNAc). The C-terminal domain catalyzes the transfer of acetyl group from acetyl coenzyme A to glucosamine-1-phosphate (GlcN-1-P) to produce N-acetylglucosamine-1-phosphate (GlcNAc-1-P), which is converted into UDP-GlcNAc by the transfer of uridine 5-monophosphate (from uridine 5-triphosphate), a reaction catalyzed by the N-terminal domain.
  Evidence for the pathway: by sequence model

Sub-pathway: UDP-N-acetyl-alpha-D-glucosamine from N-acetyl-alpha-D-glucosamine 1-phosphate
Step 1 of 1: Bifunctional protein GlmU, gene glmU (MSMEG_5426), UniProt A0R3C7, EC 2.7.7.23, 2.3.1.157
  alpha-D-glucosamine 1-phosphate + acetyl-CoA = N-acetyl-alpha-D-glucosamine 1-phosphate + CoA + H(+) [RHEA:13725]
  N-acetyl-alpha-D-glucosamine 1-phosphate + UTP + H(+) = UDP-N-acetyl-alpha-D-glucosamine + diphosphate [RHEA:13509]
  Cofactors: Mg(2+)
  Location: Cytoplasm
  Evidence for the pathway: by sequence model
